MNXR101959: Nickel transport via ABC system (uptake, periplasm)

Reaction: H(+) [side 1] + ADP [side 1] + Ni(2+) [side 1] + phosphate [side 1] = ATP [side 1] + Ni(2+) [side 2] + H2O [side 1]
Mass and charge balanced. Transport between compartments.
Compounds:
- H(+) (MNXM1; mnx:PROTON), H, charge 1, SMILES [H+]
- ADP (MNXM40333; chebi:456216), C10H12N5O10P2, charge -3, SMILES NC1=NC=NC2=C1N=CN2[C@@H]1O[C@H](COP(=O)([O-])OP(=O)([O-])[O-])[C@@H](O)[C@H]1O
- Ni(2+) (MNXM731950; chebi:49786), Ni, charge 2, SMILES [Ni+2]
- phosphate (MNXM9; chebi:43474), HO4P, charge -2, SMILES [H]OP(=O)([O-])[O-]
- ATP (MNXM3; chebi:30616), C10H12N5O13P3, charge -4, SMILES NC1=NC=NC2=C1N=CN2[C@@H]1O[C@H](COP(=O)([O-])OP(=O)([O-])OP(=O)([O-])[O-])[C@@H](O)[C@H]1O
- H2O (WATER; mnx:WATER), H2O, charge 0, SMILES [H]O[H]
EC numbers: 3.6.3.24 (Transferred entry: 7.2.2.11); 7.2.2.i

The same reaction in each source database:
- BiGG NI2uabcpp (Nickel transport via ABC system (uptake, periplasm)): ADP C10H12N5O10P2 [cytosol] + H+ [cytosol] + Nickel [cytosol] + Phosphate [cytosol] = ATP C10H12N5O13P3 [cytosol] + H2O H2O [cytosol] + Nickel [periplasm]
- BiGG NIabc (Nickel transport via ABC system): ADP C10H12N5O10P2 [cytosol] + H+ [cytosol] + Nickel [cytosol] + Phosphate [cytosol] = ATP C10H12N5O13P3 [cytosol] + H2O H2O [cytosol] + Nickel [extracellular]
- MetaCyc ABC-20-RXN: Ni2+ [outside] + ATP [inside] + H2O [inside] => Ni2+ [inside] + ADP [inside] + phosphate [inside] + H+ [inside]
- ModelSEED rxn05174 (nickel transport via ABC system; ABC-20-RXN.cp; ATP phosphohydrolase (nickel-importing); NIabc; Nickel-ABC transport; nickel transport via ABC system (uptake); nickel-transporting ATPase; nickeltransportviaABCsystem): H2O [inside] + ATP [inside] + Ni2+ [outside] = ADP [inside] + Phosphate [inside] + H+ [inside] + Ni2+ [inside]
- ModelSEED rxn08993 (nickel transport via ABC system (uptake, periplasm); ABC-20-RXN.cp; ATP phosphohydrolase (nickel-importing); NI2uabcpp; Nickel-ABC transport; nickel transport via ABC system; nickel transport via ABC system (uptake); nickel-transporting ATPase; nickeltransportviaABCsystem): H2O [inside] + ATP [inside] + Ni2+ [outside] = ADP [inside] + Phosphate [inside] + H+ [inside] + Ni2+ [inside]
- ModelSEED rxn18663 (nickel-transporting ATPase; 3.6.3.24-RXN.ce; ABC-20-RXN.cp; ATP phosphohydrolase (nickel-importing); Nickel-ABC transport; nickel transport via ABC system; nickel transport via ABC system (uptake); nickeltransportviaABCsystem): H2O [inside] + ATP [inside] + Ni2+ [outside] = ADP [inside] + Phosphate [inside] + H+ [inside] + Ni2+ [inside]
- ModelSEED rxn27631 (ABC-20-RXN.cp; ATP phosphohydrolase (nickel-importing); Nickel-ABC transport; nickel transport via ABC system; nickel transport via ABC system (uptake); nickel-transporting ATPase; nickeltransportviaABCsystem): H2O [inside] + ATP [inside] + Ni2+ [outside] = ADP [inside] + Phosphate [inside] + H+ [inside] + Ni2+ [inside]
- VMH NIabc: Water [cytosol] + ATP [cytosol] + nickel [extracellular] => h [cytosol] + ADP [cytosol] + hydrogenphosphate [cytosol] + nickel [cytosol]
- VMH NIabcpp: Water [cytosol] + ATP [cytosol] + nickel [periplasm] => h [cytosol] + ADP [cytosol] + hydrogenphosphate [cytosol] + nickel [cytosol]
